An enzyme

Reaction
ATP + N-acetyl-L-aspartate + L-glutamate = ADP + phosphate + N-acetyl-L-aspartyl-L-glutamate

Reactions in KEGG
ATP + N-Acetyl-L-aspartate + L-Glutamate <=> ADP + Orthophosphate + N-Acetylaspartylglutamate (R10678)

Substrates
ATP; N-acetyl-L-aspartate; L-glutamate

Products
ADP; phosphate; N-acetyl-L-aspartyl-L-glutamate

Pathways
Alanine, aspartate and glutamate metabolism (map00250)
Metabolic pathways (map01100)

Name of this enzyme: N-acetylaspartylglutamate synthase
EC 6.3.2.41
Class: Ligases > Forming carbon-nitrogen bonds > Acid-D-amino-acid ligases (peptide synthases)
Systematic name: N-acetyl-L-aspartate:L-glutamate ligase (ADP, N-acetyl-L-aspartyl-L-glutamate-forming)
Also called: N-acetylaspartylglutamate synthetase; NAAG synthetase; NAAGS; RIMKLA (gene name) (ambiguous); RIMKLB (gene name) (ambiguous)

Comment
The enzyme, found in animals, produces the neurotransmitter N-acetyl-L-aspartyl-L-glutamate. One isoform also has the activity of EC 6.3.1.17, beta-citrylglutamate synthase [2], while another isoform has the activity of EC 6.3.2.42, N-acetylaspartylglutamylglutamate synthase [3].

Orthologs
beta-citrylglutamate/N-acetylaspartylglutamate synthase (RIMKLB, NAAGS-I, K18310): human RIMKLB
N-acetylaspartylglutamate/N-acetylaspartylglutamylglutamate synthase (RIMKLA, NAAGS-II, K18311): human RIMKLA

History
EC 6.3.2.41 created 2014

References
Becker I et al. Molecular characterization of N-acetylaspartylglutamate synthetase. J Biol Chem 285:29156-64 (2010) PMID:20643647
Collard F et al. Molecular identification of N-acetylaspartylglutamate synthase and beta-citrylglutamate synthase. J Biol Chem 285:29826-33 (2010) PMID:20657015
Lodder-Gadaczek J et al. N-acetylaspartylglutamate synthetase II synthesizes N-acetylaspartylglutamylglutamate. J Biol Chem 286:16693-706 (2011) PMID:21454531
